punicate biosynthesis

Source: MetaCyc pathway diagram

Identifier: PWY-5374

Processes:
1. O2 + a [glycerolipid]-linoleate + 2 H+ + 2 a ferrocytochrome b5 => a [glycerolipid]-punicate + 2 a ferricytochrome b5 + 2 H2O
   catalysed by: linoleoyl-lipid Δ12 conjugase (11E,13Z-forming)
